# CalR regulon

Organism: Shewanella loihica PV-4
Source: RegPrecise 3
Regulator type: Transcription factor
Regulation mode: repressor
Size: 2 genes in 1 operons
Method: comparative genomics reconstruction; positions are relative to the first gene's start codon

Regulated operons:
Operon calB-calR
  Site: GACCGACTAATCAGTCGGTT at -127 (score 7.1)
  calB (Shew_3103): Probable coniferyl aldehyde dehydrogenase (EC 1.2.1.68)
  calR (Shew_3104): Transcriptional regulator, TetR family

Biological process: Utilization of aromatic compounds
Regulator family: TetR
Regulator locus tag: Shew_3104
Regulog: CalR - Shewanellaceae
